# C1x-C8x:*-*:C1y+C2y-C8x+C8y; C1x-C8x:*-*:C1y+N2x-C8x+N4x; C1y-C8x:O1a-*:C1x+C1x-C8x+C8x; N2x-N4x:*-*:C1x+C2y-C8x+C8y
KEGG reaction class RC01157 (atom-type changes at the reaction centre, the different atoms and the matched atoms)

## Substrate-product pairs
- 1-Pyrroline-4-hydroxy-2-carboxylate / Pyrrole-2-carboxylate

## Reactions
- 1-Pyrroline-4-hydroxy-2-carboxylate <=> Pyrrole-2-carboxylate + H2O (R04447)

## Pathways
- D-Amino acid metabolism (rn00470)
